A compound

[Properties]
Formula: C20H23N3O2
Exact mass: 337.179
Mol weight: 337.4155

[Classification]
Pesticides > Pesticides > Fungicides > Others

The compound described above: Bitertanol
KEGG compound C11258

[Cross-references]
CAS: 55179-31-2
PubChem: 13435
NIKKAJI: J11.455C
